Organism: Homo sapiens

Subunits:
Catenin beta-1 (CTNNB1, UniProt P35222). Involved in signal transduction through the Wnt pathway. Nuclear beta-catenin it involved in transcriptional regulation by association with transcription factors of the TCF/LEF family
Histone acetyltransferase p300 (EP300, UniProt Q09472), EC 2.3.1.48. Functions as histone acetyltransferase and regulates transcription via chromatin remodeling. Acetylates all four core histones in nucleosomes. Histone acetylation gives an epigenetic tag for transcriptional activation. Mediates cAMP-gene regulation by binding specifically to phosphorylated CREB protein. Also functions as acetyltransferase for nonhistone targets. Acetylates 'Lys-131' of ALX1 and acts as its coactivator in the presence of CREBBP. Acetylates SIRT2 and is proposed to indirectly increase the transcriptional activity of TP53 through acetylation and subsequent attenuation of SIRT2 deacetylase function. Acetylates HDAC1 leading to its inactivation and modulation of transcription. Acts as a TFAP2A-mediated transcriptional coactivator in presence of CITED2. Plays a role as a coactivator of NEUROD1-dependent transcription of the secretin and p21 genes and controls terminal differentiation of cells in the intestinal epithelium. Promotes cardiac myocyte enlargement. Can also mediate transcriptional repression. Binds to and may be involved in the transforming capacity of the adenovirus E1A protein. In case of HIV-1 infection, it is recruited by the viral protein Tat. Regulates Tat's transactivating activity and may help inducing chromatin remodeling of proviral genes. Acetylates FOXO1 and enhances its transcriptional activity.
Histone deacetylase 6 (HDAC6, UniProt Q9UBN7), EC 3.5.1.98. Responsible for the deacetylation of lysine residues on the N-terminal part of the core histones (H2A, H2B, H3 and H4). Histone deacetylation gives a tag for epigenetic repression and plays an important role in transcriptional regulation, cell cycle progression and developmental events. Histone deacetylases act via the formation of large multiprotein complexes (By similarity). Plays a central role in microtubule-dependent cell motility via deacetylation of tubulin. Involved in the MTA1-mediated epigenetic regulation of ESR1 expression in breast cancer.
Small ubiquitin-related modifier 1 (SUMO1, UniProt P63165). Ubiquitin-like protein that can be covalently attached to proteins as a monomer or a lysine-linked polymer. Covalent attachment via an isopeptide bond to its substrates requires prior activation by the E1 complex SAE1-SAE2 and linkage to the E2 enzyme UBE2I, and can be promoted by E3 ligases such as PIAS1-4, RANBP2 or CBX4. This post-translational modification on lysine residues of proteins plays a crucial role in a number of cellular processes such as nuclear transport, DNA replication and repair, mitosis and signal transduction. Involved for instance in targeting RANGAP1 to the nuclear pore complex protein RANBP2. Polymeric SUMO1 chains are also susceptible to polyubiquitination which functions as a signal for proteasomal degradation of modified proteins. May also regulate a network of genes involved in palate development.
Transcription factor 4 (TCF4, UniProt P15884). Transcription factor that binds to the immunoglobulin enchancer Mu-E5/KE5-motif. Involved in the initiation of neuronal differentiation. Activates transcription by binding to the E box (5'-CANNTG-3'). Binds to the E-box present in the somatostatin receptor 2 initiator element (SSTR2-INR) to activate transcription (By similarity). Preferentially binds to either 5'-ACANNTGT-3' or 5'-CCANNTGG-3'.

Enzyme or complex: TCF4-CTNNB1-SUMO1-EP300-HADAC6 complex